Organism: Homo sapiens

Subunits:
U11/U12 small nuclear ribonucleoprotein 25 kDa protein (SNRNP25, UniProt Q9BV90)
U11/U12 small nuclear ribonucleoprotein 48 kDa protein (SNRNP48, UniProt Q6IEG0). Likely involved in U12-type 5' splice site recognition.
Programmed cell death protein 7 (PDCD7, UniProt Q8N8D1). Promotes apoptosis when overexpressed.
PRKR-interacting protein 1 (PRKRIP1, UniProt Q9H875). Binds double-stranded RNA. Inhibits EIF2AK2 kinase activity (By similarity).
Serine/arginine-rich splicing factor 7 (SRSF7, UniProt Q16629). Required for pre-mRNA splicing. Can also modulate alternative splicing in vitro. Represses the splicing of MAPT/Tau exon 10. May function as export adapter involved in mRNA nuclear export such as of histone H2A. Binds mRNA which is thought to be transferred to the NXF1-NXT1 heterodimer for export (TAP/NXF1 pathway); enhances NXF1-NXT1 RNA-binding activity. RNA-binding is semi-sequence specific.
Small nuclear ribonucleoprotein-associated proteins B and B' (SNRPB, UniProt P14678). Core component of the spliceosomal U1, U2, U4 and U5 small nuclear ribonucleoproteins (snRNPs), the building blocks of the spliceosome. Thereby, plays an important role in the splicing of cellular pre-mRNAs. Most spliceosomal snRNPs contain a common set of Sm proteins SNRPB, SNRPD1, SNRPD2, SNRPD3, SNRPE, SNRPF and SNRPG that assemble in an heptameric protein ring on the Sm site of the small nuclear RNA to form the core snRNP. As part of the U7 snRNP it is involved in histone 3'-end processing.
Small nuclear ribonucleoprotein Sm D1 (SNRPD1, UniProt P62314). Core component of the spliceosomal U1, U2, U4 and U5 small nuclear ribonucleoproteins (snRNPs), the building blocks of the spliceosome. Thereby, plays an important role in the splicing of cellular pre-mRNAs. Most spliceosomal snRNPs contain a common set of Sm proteins SNRPB, SNRPD1, SNRPD2, SNRPD3, SNRPE, SNRPF and SNRPG that assemble in an heptameric protein ring on the Sm site of the small nuclear RNA to form the core snRNP. May act as a charged protein scaffold to promote snRNP assembly or strengthen snRNP-snRNP interactions through nonspecific electrostatic contacts with RNA.
Small nuclear ribonucleoprotein Sm D2 (SNRPD2, UniProt P62316). Core component of the spliceosomal U1, U2, U4 and U5 small nuclear ribonucleoproteins (snRNPs), the building blocks of the spliceosome. Thereby, plays an important role in the splicing of cellular pre-mRNAs. Most spliceosomal snRNPs contain a common set of Sm proteins SNRPB, SNRPD1, SNRPD2, SNRPD3, SNRPE, SNRPF and SNRPG that assemble in an heptameric protein ring on the Sm site of the small nuclear RNA to form the core snRNP.
Small nuclear ribonucleoprotein Sm D3 (SNRPD3, UniProt P62318). Core component of the spliceosomal U1, U2, U4 and U5 small nuclear ribonucleoproteins (snRNPs), the building blocks of the spliceosome. Thereby, plays an important role in the splicing of cellular pre-mRNAs. Most spliceosomal snRNPs contain a common set of Sm proteins SNRPB, SNRPD1, SNRPD2, SNRPD3, SNRPE, SNRPF and SNRPG that assemble in an heptameric protein ring on the Sm site of the small nuclear RNA to form the core snRNP. As part of the U7 snRNP it is involved in histone 3'-end processing.
Small nuclear ribonucleoprotein E (SNRPE, UniProt P62304). Core component of the spliceosomal U1, U2, U4 and U5 small nuclear ribonucleoproteins (snRNPs), the building blocks of the spliceosome. Thereby, plays an important role in the splicing of cellular pre-mRNAs. Most spliceosomal snRNPs contain a common set of Sm proteins SNRPB, SNRPD1, SNRPD2, SNRPD3, SNRPE, SNRPF and SNRPG that assemble in an heptameric protein ring on the Sm site of the small nuclear RNA to form the core snRNP. As part of the U7 snRNP it is involved in histone 3'-end processing. May indirectly play a role in hair development.
Small nuclear ribonucleoprotein F (SNRPF, UniProt P62306). Core component of the spliceosomal U1, U2, U4 and U5 small nuclear ribonucleoproteins (snRNPs), the building blocks of the spliceosome. Thereby, plays an important role in the splicing of cellular pre-mRNAs. Most spliceosomal snRNPs contain a common set of Sm proteins SNRPB, SNRPD1, SNRPD2, SNRPD3, SNRPE, SNRPF and SNRPG that assemble in an heptameric protein ring on the Sm site of the small nuclear RNA to form the core snRNP. As part of the U7 snRNP it is involved in histone 3'-end processing.
Small nuclear ribonucleoprotein G (SNRPG, UniProt P62308). Core component of the spliceosomal U1, U2, U4 and U5 small nuclear ribonucleoproteins (snRNPs), the building blocks of the spliceosome. Thereby, plays an important role in the splicing of cellular pre-mRNAs. Most spliceosomal snRNPs contain a common set of Sm proteins SNRPB, SNRPD1, SNRPD2, SNRPD3, SNRPE, SNRPF and SNRPG that assemble in an heptameric protein ring on the Sm site of the small nuclear RNA to form the core snRNP. Appears to function in the U7 snRNP complex that is involved in histone 3'-end processing.
Target of EGR1 protein 1 (TOE1, UniProt Q96GM8). Inhibits cell growth rate and cell cycle. Induces CDKN1A expression as well as TGF-beta expression. Mediates the inhibitory growth effect of EGR1.
U11/U12 small nuclear ribonucleoprotein 35 kDa protein (SNRNP35, UniProt Q16560)
Nuclease-sensitive element-binding protein 1 (YBX1, UniProt P67809). Mediates pre-mRNA alternative splicing regulation. Binds to splice sites in pre-mRNA and regulates splice site selection. Binds and stabilizes cytoplasmic mRNA. Contributes to the regulation of translation by modulating the interaction between the mRNA and eukaryotic initiation factors (By similarity). Regulates the transcription of numerous genes. Its transcriptional activity on the multidrug resistance gene MDR1 is enhanced in presence of the APEX1 acetylated form at 'Lys-6' and 'Lys-7'. Binds to promoters that contain a Y-box (5'-CTGATTGGCCAA-3'), such as MDR1 and HLA class II genes. Promotes separation of DNA strands that contain mismatches or are modified by cisplatin. Has endonucleolytic activity and can introduce nicks or breaks into double-stranded DNA (in vitro). May play a role in DNA repair. Component of the CRD-mediated complex that promotes MYC mRNA stability. Binds preferentially to the 5'-[CU]CUGCG-3' motif in vitro.

Enzyme or complex: 12S U11 snRNP